Reaction: 5-formiminotetrahydrofolate ammonia-lyase (cyclizing)
KEGG reaction R02302

## Equation
5-Formiminotetrahydrofolate + H+ <=> 5,10-Methenyltetrahydrofolate + Ammonia

## Compounds
  Ammonia (C00014, NH3)
  H+ (C00080, H)
  5,10-Methenyltetrahydrofolate (C00445, C20H22N7O6)
  5-Formiminotetrahydrofolate (C00664, C20H24N8O6)

## Substrate-product pairs
  5,10-Methenyltetrahydrofolate / 5-Formiminotetrahydrofolate (RC00688)

## Pathways
  One carbon pool by folate (map00670)
  Metabolic pathways (map01100)

## Enzymes
  formimidoyltetrahydrofolate cyclodeaminase (EC 4.3.1.4)

## Orthologs
  formiminotetrahydrofolate cyclodeaminase (K01746)
  glutamate formiminotransferase / formiminotetrahydrofolate cyclodeaminase (FTCD, K13990): human FTCD

## Cross-references
  RHEA: 22739
